AMPK pathway in fatty liver disease
The AMPK pathway in fatty liver disease. Chunqiu Fang, et al. Front Physiol. 2022;13:970292. PMC9531345, F1

Regulation of AMPK on lipid metabolism in FLD. In the case of non-alcoholic fatty liver disease caused by insulin resistance, type 2 diabetes, obesity, high-fat diet and alcoholic fatty liver disease caused by alcohol, the related proteins in AMPK signaling pathway will be inhibited or promoted, resulting in increased lipid accumulation and decreased fatty acid oxidation. This was reversed when AMPK was treated with AMPK agonists. AMPK, AMP-activated protein kinase; AICAR, 5-aminoimidazole-4-carboxamide ribonucleotide; LKB1, Liver kinase B1; the auxiliary subunit STRAD, STE20 related adaptor protein, and MO25, Mouse protein 25; Sirt1, Silent mating type information regulation two homolog1; CPT1, carnitine acyltransferase one; PGC-1α, peroxisome proliferator-activated receptor γ co-activator -1α; ACC, acetyl-CoA carboxylase; SREBP-1c, Sterol regulatory element-binding protein 1c; FAS, fatty acid synthase; TSC2; mTORC1, mammalian target of rapamycin1; ULK1, unc51 like kinase one; HMGR, 3-hydroxy-3-methylglutaryl-CoA reductase; HSL, Hormone-Sensitive triglyceride lipase; Nrf2/HO-1, nuclear factor erythroid 2-related factor 2/heme oxygenase-1.

Candidate Homo sapiens genes, from OCR of the figure and alias matching: ATIC, PRKAA1, PRKAA2, PRKAB1, PRKAB2, PRKAG1, PRKAG2, PRKAG3, STRADA, CPT1B, ATP8A2, APRT, MFAP1, ACACA, BMS1, ACACB, FAS, FASN, CD36, FAT1, HMGA1, HSD17B6
